Ligand: compound 3 [PMID: 8410973]
Type: synthetic organic

Targets:
- cathepsin D [CTSD] (inhibitor, inhibition; pKi 7.7; human; PMID 8410973)
- cathepsin E [CTSE] (inhibitor, inhibition; pKi 9.3; human; PMID 8410973)
- pepsinogen A5 [PGA5] (inhibitor, inhibition; pKi 8.0; human; PMID 8410973)
- progastricsin [PGC] (inhibitor, inhibition; pKi 9.1; human; PMID 8410973)